adenophostin A
Rattus norvegicus, Comparative Toxicogenomics Database, MeSH C085029

Interactions in context:
- adenophostin A analog binds to and results in increased activity of ITPR3 protein (PMID 18247493)
- adenophostin A binds to and results in increased activity of ITPR3 protein (PMID 18247493)

Effects on cell and tissue processes:
- 1,2-bis(2-aminophenoxy)ethane-N,N,N',N'-tetraacetic acid inhibits the reaction [adenophostin A analog results in increased chemical synaptic transmission], in CA1 Region, Hippocampal, Neurons (PMID 15857686)
- 6-Cyano-7-nitroquinoxaline-2,3-dione inhibits the reaction [adenophostin A analog results in increased chemical synaptic transmission], in CA1 Region, Hippocampal, Neurons (PMID 15857686)
- adenophostin A results in increased chemical synaptic transmission, in CA1 Region, Hippocampal, Neurons (PMID 15857686)
